anemoside B4
Mus musculus, Comparative Toxicogenomics Database, MeSH C000620474

Interactions in context:
- anemoside B4 inhibits the reaction [Cisplatin results in increased expression of BAX protein] (PMID 32991863)
- anemoside B4 inhibits the reaction [Cisplatin results in decreased expression of BCL2 protein] (PMID 32991863)
- 3-methyladenine inhibits the reaction [anemoside B4 inhibits the reaction [Lipopolysaccharides results in decreased expression of BECN1 protein]] (PMID 34051206)
- anemoside B4 inhibits the reaction [Lipopolysaccharides results in decreased expression of BECN1 protein] (PMID 34051206)
- anemoside B4 inhibits the reaction [Cisplatin results in increased cleavage of CASP3 protein] (PMID 32991863)
- anemoside B4 inhibits the reaction [Cisplatin results in increased cleavage of CASP9 protein] (PMID 32991863)
- 3-methyladenine inhibits the reaction [anemoside B4 inhibits the reaction [Lipopolysaccharides results in decreased activity of CAT protein]] (PMID 34051206)
- anemoside B4 inhibits the reaction [Lipopolysaccharides results in decreased activity of CAT protein] (PMID 34051206)
- anemoside B4 inhibits the reaction [Cisplatin results in increased phosphorylation of CHUK protein] (PMID 32991863)
- anemoside B4 inhibits the reaction [Cisplatin results in increased phosphorylation of IKBKB protein] (PMID 32991863)
- 3-methyladenine inhibits the reaction [anemoside B4 inhibits the reaction [Lipopolysaccharides results in increased expression of IL1B protein]] (PMID 34051206)
- anemoside B4 inhibits the reaction [Cisplatin results in increased expression of IL1B protein] (PMID 32991863)
- anemoside B4 inhibits the reaction [Lipopolysaccharides results in increased expression of IL1B protein] (PMID 34051206)
- 3-methyladenine inhibits the reaction [anemoside B4 inhibits the reaction [Lipopolysaccharides results in increased expression of IL6 protein]] (PMID 34051206)
- anemoside B4 inhibits the reaction [Lipopolysaccharides results in increased expression of IL6 protein] (PMID 34051206)
- anemoside B4 inhibits the reaction [Cisplatin results in increased phosphorylation of MAPK1 protein] (PMID 32991863)
- anemoside B4 inhibits the reaction [Cisplatin results in increased phosphorylation of MAPK3 protein] (PMID 32991863)
- anemoside B4 inhibits the reaction [Cisplatin results in increased phosphorylation of MAPK8 protein] (PMID 32991863)
- anemoside B4 inhibits the reaction [Cisplatin results in increased phosphorylation of NFKBIA protein] (PMID 32991863)
- anemoside B4 inhibits the reaction [Cisplatin results in increased expression of NOS2 protein] (PMID 32991863)
- anemoside B4 inhibits the reaction [Cisplatin results in increased expression of PTGS2 protein] (PMID 32991863)
- anemoside B4 inhibits the reaction [Cisplatin results in increased phosphorylation of RELA protein] (PMID 32991863)
- 3-methyladenine inhibits the reaction [anemoside B4 inhibits the reaction [Lipopolysaccharides results in increased expression of SQSTM1 protein]] (PMID 34051206)
- anemoside B4 inhibits the reaction [Lipopolysaccharides results in increased expression of SQSTM1 protein] (PMID 34051206)
- 3-methyladenine inhibits the reaction [anemoside B4 inhibits the reaction [Lipopolysaccharides results in increased expression of TNF protein]] (PMID 34051206)
- anemoside B4 inhibits the reaction [Cisplatin results in increased expression of TNF protein] (PMID 32991863)
- anemoside B4 inhibits the reaction [Lipopolysaccharides results in increased expression of TNF protein] (PMID 34051206)

Effects on cell and tissue processes:
- anemoside B4 inhibits the reaction [Cisplatin results in increased apoptotic process], in Kidney Tubules (PMID 32991863)
- anemoside B4 inhibits the reaction [Lipopolysaccharides results in increased apoptotic process], in Hepatocytes, Cells, Cultured (PMID 34051206)
- 3-methyladenine inhibits the reaction [anemoside B4 inhibits the reaction [Lipopolysaccharides results in decreased cellular metabolic process]], in Hepatocytes, Cells, Cultured (PMID 34051206)
- anemoside B4 inhibits the reaction [Lipopolysaccharides results in decreased cellular metabolic process], in Hepatocytes, Cells, Cultured (PMID 34051206)
- 3-methyladenine inhibits the reaction [anemoside B4 inhibits the reaction [[Lipopolysaccharides affects glutathione metabolic process] which results in decreased abundance of Glutathione]], in Hepatocytes, Cells, Cultured (PMID 34051206)
- anemoside B4 inhibits the reaction [[Lipopolysaccharides affects glutathione metabolic process] which results in decreased abundance of Glutathione], in Hepatocytes, Cells, Cultured (PMID 34051206)
- anemoside B4 inhibits the reaction [[Cisplatin affects lipid catabolic process] which results in decreased abundance of Malondialdehyde], in Kidney (PMID 32991863)
- 3-methyladenine inhibits the reaction [anemoside B4 inhibits the reaction [Lipopolysaccharides results in decreased superoxide dismutase activity]], in Hepatocytes, Cells, Cultured (PMID 34051206)
- anemoside B4 inhibits the reaction [Lipopolysaccharides results in decreased superoxide dismutase activity], in Hepatocytes, Cells, Cultured (PMID 34051206)
